Type I interferons (IFN-I)-initiated signaling pathway leading to interferon-stimulated gene (ISG) expression
Type I Interferon Responses by HIV-1 Infection: Association with Disease Progression and Control. Andrew Soper, et al. Front Immunol. 2017;8:1823. PMC5775519, Figure 2

Type I interferons (IFN-I)-initiated signaling pathway leading to interferon-stimulated gene (ISG) expression. Cellular actions triggered by IFN-I [Janus kinase (JAK)/signal transducer and activator of transcription (STAT) pathway] are indicated in purple (in italic) with arrows. Cellular organelle and the cellular molecules related to JAK/STAT pathway are indicated in green and purple, respectively. The detail of each step is described in the main text. “P” with yellow circle indicates phosphorylation.

Possible Homo sapiens genes, matched automatically to the figure's text: IRF9, STAT2, STAT1
